M2 Macrophage
Atlas of Inflammation Resolution. Organism: Homo sapiens.

Steps:
1. M2 Proteins (MYC, STAT6, KDM6B, PPARD, STAT3, MAF, IRF4, SOCS1, IL1R1, IL4R, ARG2, NOS2, KLF4, IL10) [nucleus] activates m2 phenotype and behavior [m2]
2. M2 Proteins (MYC, STAT6, KDM6B, PPARD, STAT3, MAF, IRF4, SOCS1, IL1R1, IL4R, ARG2, NOS2, KLF4, IL10) [nucleus] activates macrophage response [m2]
3. IL13:IL13 receptor [cytosol] activates IL13:IL13 receptor [m2] (PMID 10358772, 17476345, 30577495)
4. IL13:IL13 receptor [m2] activates PIK3CD [m2] (PMID 21469115)
5. PIK3CD [m2] activates STAT6 [nucleus] (PMID 21670502, 21469115)
6. STAT6 [nucleus] activates SOCS1 [nucleus] (PMID 30577495)
7. STAT6 [nucleus] inhibits STAT1 [m1] (PMID 22378047)
8. STAT6 [nucleus] inhibits NFKB1:RELA [m1] (PMID 22378047)
9. STAT6 [nucleus] activates KLF4 [nucleus]
10. STAT6 [nucleus] inhibits INPP5D [m2]
11. SOCS1 [nucleus] inhibits STAT1 [m1] (PMID 22378047)
12. STAT1 [m1] inhibits STAT6 [nucleus] (PMID 22378047)
13. KLF4 [nucleus] inhibits NFKB1:RELA [m1] (PMID 22378047)
14. INPP5D [m2] inhibits PIK3CD [m2] (PMID 21469115)
15. IL4:IL4 receptor [cytosol] activates IL4 receptor [m2] (PMID 10358772, 17476345, 30577495)
16. IL4 receptor [m2] activates receptor signaling pathway via jak-stat [m2]
17. receptor signaling pathway via jak-stat [m2] activates STAT6 [nucleus] (PMID 22378047)
18. receptor signaling pathway via jak-stat [m2] activates MYC [nucleus] (PMID 22378047)
19. receptor signaling pathway via jak-stat [m2] activates KDM6B [nucleus] (PMID 22378047)
20. receptor signaling pathway via jak-stat [m2] activates PPARD [nucleus] (PMID 22378047)
21. receptor signaling pathway via jak-stat [m2] activates IRF4 [nucleus] (PMID 30577495, 20856215)
22. KDM6B [nucleus] activates IRF4 [nucleus] (PMID 30577495, 20856215)
23. IRF4 [nucleus] inhibits IRF5 [m1] (PMID 25506346)
24. IL4:IL13 receptor [cytosol] activates IL4:IL13 receptor [m2] (PMID 10358772, 17476345)
25. IL4:IL13 receptor [m2] activates PIK3CD [m2] (PMID 21469115)
26. IL10:IL10 receptor [cytosol] activates IL10 receptor [m2] (PMID 25506346, 30577495)
27. IL10 receptor [m2] activates STAT3 [nucleus] (PMID 22378047)
28. IL10 receptor [m2] activates MAF [nucleus] (PMID 25506346)
29. IL10 receptor [m2] activates NFKB1:RELA [m2] (PMID 22378047)
30. STAT3 [nucleus] inhibits NFKB1:RELA [m1] (PMID 22378047)
31. STAT3 [nucleus] activates IL1R1 [nucleus]
32. STAT3 [nucleus] activates IL4R [nucleus]
33. STAT3 [nucleus] activates ARG2 [nucleus]
34. STAT3 [nucleus] activates NOS2 [nucleus]
35. STAT3 [nucleus] inhibits STAT1 [m1] (PMID 22378047)
36. MAF [nucleus] activates IL10 [nucleus] (PMID 12421951)
37. NFKB1:RELA [m2] inhibits NFKB1:RELA [m1] (PMID 22378047)

Genes: IL4, IRF4, IL13, IL13RA1, IL2RG, IL10RA, IL10RB, IL10, STAT6, MYC, KDM6B, PPARD, STAT3, MAF, SOCS1, STAT1, IL1R1, ARG2, NOS2, NFKB1, RELA, KLF4, PIK3CD, INPP5D, IRF5

Outcomes and processes: receptor signaling pathway via jak-stat, m2 phenotype and behavior, macrophage response